One subsystem of Published model iJS747, a genome-scale metabolic model of Geobacter sulfurreducens PCA: 16 reactions and 15 genes.
The model file names no subsystems; reactions are grouped by the subsystem or pathway that their identifiers have in BiGG, VMH, KEGG or MetaCyc, so a group may be only a fragment of its pathway.

reaction | equation | compartment | EC | gene rule | PMID
adenylosuccinate synthetase | asp-L + gtp + imp -> dcamp + gdp + 2 h + pi | cytoplasm | 6.3.4.4 | GSU3308 | -
phosphoribosylaminoimidazolecarboxamide formyltransferase | 10fthf + aicar <-> fprica + thf | cytoplasm | 2.1.2.3 | GSU0609 | -
IMP cyclohydrolase | h2o + imp <-> fprica | cytoplasm | 2.1.2.3, 3.5.4.10 | GSU0609 | -
phosphoribosylglycinamide formyltransferase | 10fthf + gar <-> fgam + h + thf | cytoplasm | 2.1.2.2 | GSU1759 | -
phosphoribosylformylglycinamidine synthase | atp + fgam + gln-L + h2o -> adp + fpram + glu-L + 2 h + pi | cytoplasm | 6.3.5.3 | GSU1634 and GSU1635 | -
phosphoribosylaminoimidazole synthetase | atp + fpram -> adp + air + h + pi | cytoplasm | 6.3.3.1 | GSU1758 | -
aspartate carbamoyltransferase | asp-L + cbp -> cbasp + h + pi | cytoplasm | 2.1.3.2 | GSU1271 | -
dihydroorotase | dhor-S + h2o <-> cbasp + h | cytoplasm | 3.5.2.3 | GSU1272 | -
CTP synthase (glutamine) | atp + gln-L + h2o + utp -> adp + ctp + glu-L + 2 h + pi | cytoplasm | 6.3.4.2 | GSU1895 | -
IMP dehydrogenase | h2o + imp + nad -> h + nadh + xmp | cytoplasm | 1.1.1.205 | GSU2195 | -
GMP synthase | atp + nh4 + xmp -> amp + gmp + 2 h + ppi | cytoplasm | 6.3.5.2 | GSU2194 | -
GMP synthase (glutamine-hydrolysing) | atp + gln-L + h2o + xmp -> amp + glu-L + gmp + 2 h + ppi | cytoplasm | 6.3.5.2 | GSU2194 | -
orotidine-5'-phosphate decarboxylase | h + orot5p -> co2 + ump | cytoplasm | 4.1.1.23 | GSU1461 | -
orotate phosphoribosyltransferase | orot5p + ppi <-> orot + prpp | cytoplasm | 2.4.2.10 | GSU1637 | -
glutamine phosphoribosyldiphosphate amidotransferase | gln-L + h2o + prpp -> glu-L + ppi + pram | cytoplasm | 2.4.2.14 | GSU1636 | -
yUMP synthetase | r5p + ura <-> h2o + psd5p | cytoplasm | - | GSU1591 | -

Genes: GSU3308, GSU0609, GSU1271, GSU1895, GSU1272, GSU1759, GSU1636, GSU2194, GSU2195, GSU1461, GSU1637, GSU1758, GSU1634, GSU1635, GSU1591

Subsystem: Purine and Pyrimidine Biosynthesis